Chlorogenic acid and cinnamaldehyde synergism on Akt-mediated signaling pathway downstream target proteins
Chlorogenic Acid and Cinnamaldehyde in Combination Inhibit Metastatic Traits and Induce Apoptosis via Akt Downregulation in Breast Cancer Cells. Yusuff Olayiwola, et al. Int J Mol Sci. 2024 Jun;25(12). PMC11204099, F8

Effects of chlorogenic acid and cinnamaldehyde synergism on Akt-mediated signaling pathway downstream target proteins. Addition of CGA–CA inhibits phosphorylation of Akt (1) and inhibits expression of Bcl-2α (2), allowing induction of apoptosis via caspase 3 upregulation (3). Concurrently, inhibition of Akt phosphorylation affects N-cadherin and MMP9 expression (presumably by inhibiting SNAIL), causing upregulation of E-cadherin (4), and ultimately decreasing invasion and migration in breast cancer cells

Text mining of the figure suggests these Homo sapiens genes: PDK1, MMP9, CDH2, CDH1
